# Rocatinlimab (USAN/INN)
KEGG drug D12543
Also called: Rocatinlimab (genetical recombination) (JAN)

Properties:
  Formula: C6426H10000N1712O2000S42
  Exact mass: 144496.1692
  Mol weight: 144585.24
  Type: Peptide Monoclonal antibody
  Sequence: (Heavy chain) QITLKESGPT LVKPKQTLTL TCTFSGFSLS TSGMGVGWIR QPPGKALEWL AVIYWDDHQL YSPSLKSRLT ITKDTSKNQV VLTMTNMDPV DTATYYCAHR RGAFQHWGQG TLVTVSSAST KGPSVFPLAP SSKSTSGGTA ALGCLVKDYF PEPVTVSWNS GALTSGVHTF PAVLQSSGLY SLSSVVTVPS SSLGTQTYIC NVNHKPSNTK VDKKVEPKSC DKTHTCPPCP APELLGGPSV FLFPPKPKDT LMISRTPEVT CVVVDVSHED PEVKFNWYVD GVEVHNAKTK PREEQYNSTY RVVSVLTVLH QDWLNGKEYK CKVSNKALPA PIEKTISKAK GQPREPQVYT LPPSRDELTK NQVSLTCLVK GFYPSDIAVE WESNGQPENN YKTTPPVLDS DGSFFLYSKL TVDKSRWQQG NVFSCSVMHE ALHNHYTQKS LSLSPGK (Light chain) EIVLTQSPGT LSLSPGERAT LSCRASQSVS SSYLAWYQQK PGQAPRLLIY GASSRATGIP DRFSGSGSGT DFTLTISRLE PEDFAVYYCQ QYDSSLTFGG GTKVEIKRTV AAPSVFIFPP SDEQLKSGTA SVVCLLNNFY PREAKVQWKV DNALQSGNSQ ESVTEQDSKD STYSLSSTLT LSKADYEKHK VYACEVTHQG LSSPVTKSFN RGEC (Disulfide bridge: H22-H97, H144-H200, H220-L214, H226-H'226, H229-H'229, H261-H321, H367-H425, H'22-H'97, H'144-H'200, H'220-L'214, H'261-H'321, H'367-H'425, L23-L89, L134-L194, L'23-L'89, L'134-L'194)

Efficacy:
  Immunomodulator, Anti-CD134 antibody

Targets:
  TNFRSF4 (CD134, OX40)

Pathways of the targets:
  Cytokine-cytokine receptor interaction (hsa04060)

Classification:
  Target-based classification of drugs > Signaling molecules and receptors > Cytokine receptors > Tumor necrosis factor receptors > TNFRSF4 (CD134, OX40)

Comment:
  Treatment of atopic dermatitis and other immune mediated diseases

Cross-references:
  CAS: 2431972-52-8
  PubChem: 497620956
